Caption: Simplified pathways to ether lipids in eukaryotes (a) and plasmalogen-forming (anaerobic) bacteria (b) and postulated pathway to mono- and dialkyl glycerol ether lipids in anaerobic bacteria (c). The latter pathway is hypothesized to involve intermediates with phosphorous polar head groups. The formation of DGD via the formation of 1-acyl-2-O-alkylglycerols is omitted to simplify the scheme. DHAP, dihydroxyacetone phosphate; G3P, sn-glycero-3-phosphate; 1-acyl-DHAP, acyldihydroxyacetone phosphate; 1-acyl-G3P, 1-acyl-sn-glycero-3-phosphate; MAG, monoacyl glycerol; 1-alkyl-G3P, 1-O-alkyl-sn-glycero-3-phosphate, MGM, monoalkyl glycerol monoether; Pla, plasmalogen (1-alken-1′-yl-2-acyl glycerol); DGD, 1,2-O-dialkyl glycerol diether.
Paper: Mono- and Dialkyl Glycerol Ether Lipids in Anaerobic Bacteria: Biosynthetic Insights from the Mesophilic Sulfate Reducer Desulfatibacillum alkenivorans PF2803T. Vincent Grossi, et al. Appl Environ Microbiol. 2015 May;81(9):3157-3168. PMC4393425, F5
Pathway figure: Simplified pathways to ether lipids in eukaryotes (a) and plasmalogen-forming (anaerobic) bacteria (b) and postulated pathway to mono- and dialkyl glycerol ether lipids in anaerobic bacteria (c)
